ADAM15
Organism: Homo sapiens
Identifier: Q13444
Protein name: Disintegrin and metalloproteinase domain-containing protein 15

Regulation collected from pathway and interaction resources:
- SRC (Proto-oncogene tyrosine-protein kinase Src) acts on ADAM15 [DOMINO, HINT, HPRD, InnateDB, IntAct, LMPID, Lit-BM-17, PhosphoPoint, PhosphoSite, SPIKE, iPTMnet, phosphoELM; PMID 11741929, 16374509, 25825872, 18296648, 19718658, 16189514]
- HCK (Tyrosine-protein kinase HCK) activates ADAM15 [DOMINO, HINT, HPRD, IntAct, PhosphoNetworks, PhosphoPoint, PhosphoSite, SIGNOR, SPIKE, dbPTM, iPTMnet, phosphoELM; PMID 11741929, 16374509, 25825872, 16189514]
- LCK (Tyrosine-protein kinase Lck) activates ADAM15 [DOMINO, HINT, HPRD, IntAct, PhosphoPoint, PhosphoSite, SIGNOR, SPIKE, dbPTM, iPTMnet, phosphoELM; PMID 11741929, 16374509, 25825872, 16189514]
- FYN (Tyrosine-protein kinase Fyn) acts on ADAM15 [DOMINO, HINT, HPRD, PhosphoPoint, SPIKE; PMID 11741929, 16374509, 16713569]
- ITGA5 (Integrin alpha-5) acts on ADAM15 [HPMR; PMID 9516430, 9914169]
- ABL1 (Tyrosine-protein kinase ABL1) acts on ADAM15 [DOMINO, HPRD, PhosphoPoint, SPIKE; PMID 11741929]
- CD7 (T-cell antigen CD7) acts on ADAM15 [Cellinker; PMID 32589946]
- ITGA9 (Integrin alpha-9) acts on ADAM15 [HPMR; PMID 10944520]
- FOXP3 (Forkhead box protein P3) regulates transcription of ADAM15 [HTRIdb; PMID 20554955]
- Phosphorylation at Tyr715 by SRC [KEA, PhosphoSite, phosphoELM; PMID 11741929]; HCK [KEA, PhosphoNetworks, PhosphoSite, SIGNOR, dbPTM, phosphoELM; PMID 11741929]; LCK [PhosphoSite, SIGNOR, dbPTM, phosphoELM; PMID 11741929]
- Phosphorylation at Tyr735 by SRC [KEA, phosphoELM; PMID 11741929]; HCK [SIGNOR, dbPTM; PMID 11741929]; LCK [SIGNOR, dbPTM; PMID 11741929]
- Binding partners, no direction known: ARHGEF6 [DOMINO, HPRD, SPIKE; PMID 16374509]; ARHGEF7 [DOMINO, HPRD, SPIKE; PMID 16374509]; GRB2 [DOMINO, HINT, HPRD, InnateDB, IntAct, SPIKE; PMID 16374509, 11741929, 25825872, 18296648, 16189514]; LYN [DOMINO, HINT, HPRD, IntAct, SPIKE; PMID 16374509, 25825872]; MAD2L2 [HINT, SPIKE; PMID 10527948, 10531379, 17145710]; NCK1 [DOMINO, HPRD, InnateDB, SPIKE; PMID 16374509, 18296648]; NPHP1 [DOMINO, HINT, HPRD, IntAct, Lit-BM-17, SPIKE; PMID 16374509, 25825872]; PACSIN3 [DOMINO, HINT, HPRD, IntAct, SPIKE; PMID 16374509, 10531379, 17145710]; SH3GL2 [HPRD, Lit-BM-17, SPIKE; PMID 10531379, 16374509, 16713569]; SH3GLB1 [DOMINO, SPIKE; PMID 16374509]; SH3PXD2A [DOMINO, HINT, HPRD, InnateDB, IntAct, Lit-BM-17, SPIKE; PMID 16374509, 25825872, 18296648]; SH3RF1 [DOMINO, HPRD; PMID 16374509]; SH3RF3 [DOMINO, HPRD, SPIKE; PMID 16374509]; SNX33 [DOMINO, HINT, HPRD, HuRI, IntAct, Lit-BM-17, SPIKE; PMID 16374509, 25825872]; SNX9 [DOMINO, HINT, HPRD, IntAct, Lit-BM-17, SPIKE; PMID 16374509, 10531379, 25825872, 16189514]; SORBS1 [DOMINO, HPRD, SPIKE; PMID 16374509]; SORBS2 [DOMINO, HPRD, SPIKE; PMID 16374509]; TRIP13 [HPRD, SPIKE; PMID 16189514]; YES1 [DOMINO, HPRD, SPIKE; PMID 16374509]

Intercellular roles and location: adhesion, cell adhesion, cell surface, cell surface ligand, ecm regulator, extracellular, intracellular, plasma membrane, plasma membrane transmembrane, receptor, secreted enzyme, secreted peptidase, transmembrane, transmembrane predicted